Caption: Inhibition of MyD88 signaling pathway can up-regulate Ghrelin expression and aggravate Echinococcus multilocularis disease progression. The picture showed that following the hepatic portal injection of Echinococcus multilocularis protoscoleces, the intraperitoneal administration of TJ-M2010-5 resulted in a marked suppression of the MyD88/NF-κB signaling pathway, accompanied by a significant increase in Ghrelin levels. These two factors synergistically mitigated the inflammatory response and modulated the imbalance between Th1 and Th2 cells. Specifically, the secretion of anti-inflammatory cytokines IL-4 and IL-10 was upregulated, while the secretion of pro-inflammatory cytokines IL-2 and INF-γ was downregulated. Furthermore, the expression of the M2 polarization factor Arg-1 was upregulated, whereas the expression of the M1 polarization factor iNOS was downregulated. These alterations may potentially exacerbate the progression of liver disease caused by Echinococcus multilocularis infection. The author used Adobe Illustrator to hand draw the images, and the original images had no copyright dispute
Paper: Inhibition of the MyD88 signaling pathway could upregulates Ghrelin expression to synergistically regulate hepatic Echinococcus multilocularis-infected progression. Jiang Zhu, et al. Front Immunol. 2024;15(NA). PMC11693510, F8
Pathway figure: Inhibition of MyD88 signaling pathway can up-regulate Ghrelin expression and aggravate Echinococcus multilocularis disease progression
